# Nicotinic acid
KEGG drug group DG00282

## Members
D00049  Niacin (USP); Nicotinic acid (JP18/INN)  <US>
D01419  Benzyl nicotinate (JAN)
D04991  Methyl nicotinate (USAN)

## Comment
ATC code: C04AC01 C10AD02
